cis-cyclopropane-keto-meroacid-1-ACP (cpd16939) in ModelSEED biochemistry

formula C69H131N2O9PRS, charge -1, mass 1195.0

Formed in:
- S-Adenosyl-L-methionine + keto-meroacid-3-ACP <=> S-Adenosyl-homocysteine + H+ + cis-cyclopropane-keto-meroacid-1-ACP (rxn13443)
Consumed in:
- AMP + 2 H+ + cis-cyclopropane-keto-meroacid-1-ACP <=> ACP + cis-cyclopropane-keto-meroacid-1-AMP (rxn13468)